D-O-phosphoserine phosphohydrolase
KEGG reaction R02853

[Equation]
O-Phospho-D-serine + H2O <=> D-Serine + Orthophosphate

[Compounds]
- H2O (C00001, H2O)
- Orthophosphate (C00009, H3PO4)
- D-Serine (C00740, C3H7NO3)
- O-Phospho-D-serine (C02532, C3H8NO6P)

[Substrate-product pairs]
- D-Serine / O-Phospho-D-serine (RC00017)

[Enzymes]
- phosphoserine phosphatase (EC 3.1.3.3)

[Cross-references]
- RHEA: 24876
